One subsystem of OptFlux repository model iCyj826, a genome-scale metabolic model of an organism that the file does not name: 3 reactions and 4 genes.
The model file names no subsystems; reactions are grouped by the subsystem or pathway that their identifiers have in BiGG, VMH, KEGG or MetaCyc, so a group may be only a fragment of its pathway.

1. Sulfatide sulfohydrolase, EC 3.1.6.1
   H2O + Sulfatide → H+ + Sulfate + Cerebroside  (cytosol)
   Genes: Cyan7822_0281 or Cyan7822_2504 or Cyan7822_5918

2. beta-D-Galactosyl-1,4-beta-D-glucosylceramide galactohydrolase, EC 3.2.1.23
   H2O + LacCer → beta D-Galactose + Glucocerebroside  (cytosol)
   Genes: Cyan7822_5582

3. beta-D-Galactosyl-1,4-beta-D-glucosylceramide galactohydrolase, EC 3.2.1.23
   H2O + LacCer → Galactose + Glucocerebroside  (cytosol)
   Genes: Cyan7822_5582

Subsystem: Sphingolipid metabolism